Caption: Differentially expressed proteins of the glycolysis pathway in ovarian cancer. Schematic presentation of glycolytic pathway in ovarian cancer and highlight of key differentially regulated genes (GLUT1; overexpressed, PFK; underexpressed, PGI; overexpressed, LDHA; overexpressed). Boxplot derived from TGCA expression datasets with tumor (red) and control (gray). * Represents statistical significance of p < 0.05.
Paper: Deregulated Metabolic Pathways in Ovarian Cancer: Cause and Consequence. Roopak Murali, et al. Metabolites. 2023 Apr;13(4). PMC10141515, F3
Pathway figure: Differentially expressed proteins of the glycolysis pathway in ovarian cancer
